Organism: Homo sapiens
Source: DisGeNet, disease

Members (2):
HSD17B4, PIPOX

Category: Hyperpipecolic Acidemia